Curated chemical-gene interactions, Comparative Toxicogenomics Database
Organism: organism not stated

Interactions in context:
- the compound promotes the reaction [[ICAM1 protein binds to ICAM1 protein] which binds to ITGB2 protein] (PMID 18317931)
- Lovastatin inhibits the reaction [the compound promotes the reaction [[ICAM1 protein binds to ICAM1 protein] which binds to ITGB2 protein]] (PMID 18317931)

Compound: gadolinium chloride (MeSH C038958)
